Target: MUCL1
Organism: Homo sapiens
Identifier: Q96DR8
Protein name: Mucin-like protein 1

Regulation collected from pathway and interaction resources:
1. POU2F1 (POU domain, class 2, transcription factor 1) induces transcription of MUCL1 [ExTRI, GEREDB, NTNU.Curated; PMID 16720387]
2. POU2F2 (POU domain, class 2, transcription factor 2) induces transcription of MUCL1 [ExTRI, GEREDB, NTNU.Curated; PMID 16720387]

Intercellular roles and location: ecm, extracellular, intracellular, secreted